Ca2+ regulates different steps of autophagy
IP3 Receptor-Mediated Calcium Signaling and Its Role in Autophagy in Cancer. Elzbieta Kania, et al. Front Oncol. 2017;7:140. PMC5497685, Figure 1

Ca2+ regulates different steps of autophagy. Extracellular Ca2+ can enter the cell via the TRPM2 channel, where it activates CaMKII that phosphorylates Beclin 1, promoting its binding to Bcl-2 and blocking autophagy initiation. Beclin 1 can also be scaffolded to the IP3R, which also limits autophagy promotion. IP3Rs are responsible for fueling mitochondria with Ca2+, which supports the tricarboxylic acid (TCA) cycle and the resulting ATP production. The presence of an adequate ATP/AMP ratio suppresses the AMP-activated kinase (AMPK)–mechanistic target of rapamycin (mTOR)–unc-51-like kinase 1 (ULK1) axis and thus autophagy induction. Autophagosome maturation can be inhibited by the TRPML3 channel mostly expressed in endosomes, while fusion of autophagosomes and lysosomes can be blocked by basal RyR activity. Ca2+ release through lysosomal nicotinic acid adenine dinucleotide phosphate (NAADP)-activated TPC2 channels can be further amplified by Ca2+ release from IP3Rs resulting in stimulation of the CaMKKβ–AMPK pathway and autophagosome formation. Ca2+ release from the lysosomes can, however, affect lysosomal pH and so abrogate fusion of lysosomes with autophagosomes as well as the further lysosome-dependent degradation. TRPML1, another lysosomal channel, can be regulated by different factors, including lysosomal mTOR, PI(3,5)P2 or reactive oxygen species (ROS). Ca2+ released from TRPML1 activates calcineurin, which binds and dephosphorylates TFEB and promotes its nuclear translocation, where TFEB induces transcription of various autophagy-related and lysosomal biogenesis genes. Plain black arrows indicate activatory and inhibitory pathways; dashed arrows indicate intracellular movement.

Candidate Homo sapiens genes, from OCR of the figure and alias matching: CA1, PI3, MTOR, ULK1, TFEB, TRPM2
